# Calcium gluceptate (USP)
KEGG drug D00934
Also called: Calcium glucoheptonate (INN)

[Properties]
- Formula: (C7H13O8)2. Ca
- Exact mass: 490.0847
- Mol weight: 490.42

[Efficacy]
- Supplement (calcium)

[Class]
- Gastrointestinal agent
- DG01980  Calcium

[Classification]
- Anatomical Therapeutic Chemical (ATC) classification > A ALIMENTARY TRACT AND METABOLISM > A12 MINERAL SUPPLEMENTS > A12A CALCIUM > A12AA Calcium > A12AA10 Calcium glucoheptonate
- Drug groups > Gastrointestinal agent > DG01980  Calcium > DG02889  Gluceptate

[Comment]
- ATC code: A12AA10
- Chemical structure group: DG02889

[Cross-references]
- CAS: 29039-00-7
- PubChem: 7847997
- ChEBI: 3314
- LigandBox: D00934
- J-GLOBAL: J306.709B
